calcein AM
Mus musculus, Comparative Toxicogenomics Database, MeSH C085925

Interactions in context:
- ABCB11 protein affects the export of calcein AM (PMID 10617675)
- ditekiren inhibits the reaction [ABCB11 protein affects the export of calcein AM] (PMID 10617675)
